PTBP2 (polypyrimidine tract binding protein 2)
Signalling relations curated in SPIKE. Organism: Homo sapiens.

Upstream: MIR133B inhibits (-) PTBP2. Western blot [Boutz 2007, PMID 17210790]
Interacts with: RBM10 (IP) [PMID 16189514, 16713569]; CALCOCO2 (Y2H) [PMID 16189514]; QKI (IP) [PMID 16713569]; SFPQ [PMID 10653975]; PCBP3 (IP) [PMID 16713569]